Reaction: Phosphate + Glycogen <-> alpha-D-Glucose 1-phosphate + alpha-D-Glucan (SABIO-RK)

Corynebacterium callunae: phosphorylase (EC 2.4.1.1), Q8KQ56. Source: Catalytic mechanism of alpha-retaining glucosyl transfer by Corynebacterium callunae starch phosphorylase: the role of histidine-334 examined through kinetic characteritation of site-directed mutants (PMID 15535798).
  Glycogen + Phosphate => alpha-D-Glucose 1-phosphate + alpha-D-Glucan; rate law Michaelis-Menten; recombinant; pH 6, 30 °C; Km(Glycogen) 0.0016 ± 0.0001 M
  Glycogen + Phosphate => alpha-D-Glucose 1-phosphate + alpha-D-Glucan
  Glycogen + Phosphate => alpha-D-Glucan + alpha-D-Glucose 1-phosphate
  Phosphate + Glycogen => alpha-D-Glucan + alpha-D-Glucose 1-phosphate
Oryctolagus cuniculus: phosphorylase (EC 2.4.1.1).
  alpha-D-Glucose 1-phosphate + alpha-D-Glucan => Phosphate + Glycogen; pH 6.8, 30 °C; concentration(alpha-D-Glucose 1-phosphate) 0 to 0.017 M, Km(alpha-D-Glucose 1-phosphate) 0.0017 M, concentration(unknown compound) 0.01 mg/ml, Vmax 0.000915 M s^-1 g^-1
  Glycogen + Phosphate => alpha-D-Glucose 1-phosphate + alpha-D-Glucan; pH 6.8, 30 °C; Vmax 0.000505 M s^-1 g^-1, concentration(unknown compound) 0.005 mg/ml, Km(Phosphate) 0.0024 M, concentration(Phosphate) 0.00048 to 0.012 M
Solanum tuberosum: phosphorylase (EC 2.4.1.1).
  alpha-D-Glucan + alpha-D-Glucose 1-phosphate => Glycogen + Phosphate; pH 6.3, 30 °C; Km(alpha-D-Glucose 1-phosphate) 0.0019 M, concentration(alpha-D-Glucose 1-phosphate) 0.00038 to 0.0095 M, concentration(unknown compound) 0.0125 mg/ml, Vmax 0.0005383 M s^-1 g^-1
  Glycogen + Phosphate => alpha-D-Glucan + alpha-D-Glucose 1-phosphate; pH 6.3, 30 °C; Km(Phosphate) 0.0019 M, concentration(unknown compound) 0.0125 to 0.015 mg/ml, Vmax 0.0001317 M s^-1 g^-1, concentration(Phosphate) 0.00038 to 0.0095 M